MNXR151769: Zeinoxanthin hydroxylase

Reaction: lutein + NADP(+) + H2O = O2 + NADPH + Zeinoxanthin
Not balanced or not checked.
Compounds:
- lutein (MNXM1371524; chebi:28838), C40H56O2, charge 0, SMILES CC1=C[C@H](O)CC(C)(C)[C@H]1/C=C/C(C)=C/C=C/C(C)=C/C=C/C=C(C)/C=C/C=C(C)/C=C/C1=C(C)C[C@@H](O)CC1(C)C
- NADP(+) (MNXM5; chebi:58349), C21H25N7O17P3, charge -3, SMILES NC(=O)C1=CC=C[N+]([C@@H]2O[C@H](COP(=O)([O-])OP(=O)([O-])OC[C@H]3O[C@@H](N4C=NC5=C4N=CN=C5N)[C@H](OP(=O)([O-])[O-])[C@@H]3O)[C@@H](O)[C@H]2O)=C1
- H2O (WATER; mnx:WATER), H2O, charge 0, SMILES [H]O[H]
- O2 (MNXM735438; chebi:15379), O2, charge 0, SMILES O=O
- NADPH (MNXM738702; chebi:57783), C21H26N7O17P3, charge -4, SMILES NC(=O)C1=CN([C@@H]2O[C@H](COP(=O)([O-])OP(=O)([O-])OC[C@H]3O[C@@H](N4C=NC5=C4N=CN=C5N)[C@H](OP(=O)([O-])[O-])[C@@H]3O)[C@@H](O)[C@H]2O)C=CC1
- Zeinoxanthin (MNXM739742; biggM:zxan)
EC numbers: 1.14.99.45 (Transferred entry: 1.14.14.158)

The same reaction in each source database:
- BiGG ZHY (Zeinoxanthin hydroxylase): H2O H2O + Lutein + Nicotinamide adenine dinucleotide phosphate = H+ + O2 O2 + Nicotinamide adenine dinucleotide phosphate - reduced + Zeinoxanthin
